A drug group

Class:
- Cardiovascular agent
- DG01703  Cardiotonic

This drug group is Xamoterol.
KEGG drug group DG00231

Members:
- D06328  Xamoterol (USAN)
- D06329  Xamoterol fumarate (USAN)

Comment:
- ATC code: C01CX07
